SynGO synapse annotation of SLC1A2
GO-CAM causal activity model. Organism: Homo sapiens.
Rationale: Fig 6 synaptic localization of EAAT2 in human cortex Literal "confocal microscopy of EAAT2a (TRITC)/VGLUT1 (FITC) double labeled fields from layers II/III of areas 7, 8, 10, and 19 showed that red and green puncta were morphologically different and separated; however, in all merged images many puncta were at least partially yellowindicating a spatial overlap of the two signals.Electron microscopy confirmed that EAAT2+ profiles were both in intimate association with asymmetric synapses and far from the synapses (Figure 6B). To better define the organization of synapses expressing EAAT2a, we performed a pre-embedding electron microscopy analysis of asymmetric synapses (n = 130; layers II/III; areas 8 and 10). These studies showed that 67.9 ± 4.0% of EAAT2a expressed at asymmetric synapses was in astrocytic processes, 17.9 ± 3.3% in axon terminals, while 13.4 ± 2.9% was both in astrocytic processes and in axons (Figures 6C-F). Overall, these data indicated that about half of cortical EAAT2a is in the vicinity of asymmetric synapses and that about 70% of the latter is in astrocytic processes." Fig 7synaptic localization of EAAT2 in human cortex Literal "In samples from layers II/III of areas 8, 10, and 46 processed for immunogold post-embedding electron microscopy, gold particles were observed in both distal astrocytic processes (Figure 7A) and axon terminals (Figure 7B)." 6/2017 Pim - Based on the known transmembrane topology of the protein, the "integral component of ... membrane" term was chosen.. Experimental description: Experiments were done in human tissues Literal "Human cortical tissue was obtained from surgical specimens of 13 adult patients with brain tumors and of 1 with an hemorrhagic stroke"

Annotated activities:
1. activity of SLC1A2 [electron microscopy, immunodetection assay: PMID 21258616]
   occurs in: presynaptic membrane (part of cerebral cortex) [PMID 21258616]

Gene products: SLC1A2